Relations between molecules in a Homo sapiens pathway from PathBank.
The pairs below are inferred automatically from reactions and complexes. Any citations are for those, not for the pair itself.

ADCY2 changes the state of PRKAR1A, PRKAR1B, PRKAR2A, PRKAR2B [PMID 1677768, 2001286, 2114169, 3104109, 6328915, 7589461 and 23 more].
GNAS changes the state of PRKAR1A, PRKAR1B [PMID 1677768, 2001286, 2114169, 3104109, 6328915, 7589461 and 26 more]; PRKAR2A, PRKAR2B [PMID 1677768, 2001286, 2114169, 3104109, 6328915, 7589461 and 23 more].
ADA catalyses a step that precedes the step catalysed by AMPD1, GMPS, NT5C2; GMPR [PMID 6947796, 12381379]; PNP [PMID 114517, 1384322, 2104852, 3029074, 3182793, 6087295 and 7 more].
Each of ADCY2, GNAS catalyses a step that precedes the step catalysed by PDE4D [PMID 1677768, 2001286, 2114169, 3104109, 6328915, 7589461 and 28 more].
ADSL catalyses a step that precedes the step catalysed by ADSS1, ADSS2, APRT, PAICS, PRPS1L1; AK1 [PMID 1302001, 2004782, 16973378]; AMPD1 [PMID 1302001, 1400401, 1429593, 2004782, 2345176, 8366112 and 3 more]; ATIC [PMID 1302001, 2004782, 8366112, 8567683, 9378707, 10958654 and 5 more].
ADSS1 catalyses a step that precedes the step catalysed by ADSL [PMID 1592113, 8366112, 10958654, 15786719, 16973378]; AMPD1, ATIC, GMPR, HPRT1, IMPDH1, NT5C2, PAICS.
ADSS2 catalyses a step that precedes the step catalysed by ADSL [PMID 1302001, 1592113, 2004782, 2004783, 8366112, 10958654 and 2 more]; AMPD1, ATIC, GMPR, HPRT1, IMPDH1, NT5C2, PAICS.
AK1 catalyses a step that precedes the step catalysed by GUK1, NME6; NT5C2 [PMID 11133996].
AMPD1 catalyses a step that precedes the step catalysed by ADA, ADSL, AK1, APRT, GMPR, GMPS, HPRT1, PRPS1L1; ADSS1 [PMID 1429593, 1592113, 9857047, 15786719]; ADSS2 [PMID 1400401, 1429593, 1592113, 2004783, 2345176, 9857047 and 1 more]; ATIC [PMID 1400401, 2345176, 9378707, 11948179, 14966129]; IMPDH1 [PMID 1400401, 1429593, 2345176, 2902093, 7763314, 7903306 and 2 more]; NT5C2 [PMID 1383219, 1400401, 1429593, 2159925, 2345176, 2549385 and 7 more].
APRT catalyses a step that precedes the step catalysed by ADSL, ATIC, GDA, GMPR, GUK1, HPRT1, PNP, PPAT, PRPS1L1; AK1 [PMID 7056730, 14674717, 15196008]; AMPD1 [PMID 457664, 1400401, 1429593, 2345176, 7056730, 9857047 and 3 more]; NT5C2 [PMID 7056730, 11133996, 14674717, 15196008].
ATIC catalyses a step that precedes the step catalysed by ADSL, AMPD1, APRT, GART, HPRT1; ADSS1 [PMID 1592113, 8567683, 11096114, 11948179, 15786719, 18388293]; ADSS2 [PMID 1592113, 2004783, 8567683, 9378707, 11096114, 11948179 and 3 more]; GMPR [PMID 11948179]; IMPDH1 [PMID 2902093, 7763314, 7903306, 8567683, 9378707, 11096114 and 4 more]; NT5C2 [PMID 1383219, 2159925, 2549385, 2848805, 8567683, 9378707 and 9 more].
ENTPD8 catalyses a step that precedes the step catalysed by ADSS1, ADSS2, AMPD1, ATIC, GMPR, HPRT1, IMPDH1, NT5C2.
GART catalyses a step that precedes the step catalysed by ATIC; PFAS [PMID 2147474, 8110788, 11381136, 12450384, 18388293].
GDA catalyses a step that precedes the step catalysed by ADA, AMPD1, GMPS, HPRT1; GMPR [PMID 2372926, 3966794, 10075721, 20023034]; PNP [PMID 6087295, 9305963, 10075721].
GMPR catalyses a step that precedes the step catalysed by ADA, AMPD1, APRT, GMPS, HPRT1; ADSS1 [PMID 218932, 1592113, 12009299, 15786719, 16359702]; ADSS2 [PMID 218932, 1592113, 8188226, 12009299, 15786719, 16359702]; ATIC [PMID 8188226, 9378707, 11948179, 12009299, 14966129]; GUK1 [PMID 8663313]; IMPDH1 [PMID 218932, 7903306, 8188226, 12009299, 16359702, 16464785]; NT5C2 [PMID 218932, 1383219, 2159925, 2549385, 2848805, 8188226 and 7 more].
GMPS catalyses a step that precedes the step catalysed by ADSL, APRT, HPRT1, PPAT, PRPS1L1; AK1 [PMID 8089153]; AMPD1 [PMID 1400401, 1429593, 2345176, 7706277, 8089153, 9857047 and 1 more]; GMPR [PMID 218932, 7706277, 8089153, 8188226, 12009299, 16359702]; GUK1 [PMID 197968, 211390, 8089153, 8663313, 17277075, 23816837]; NT5C2 [PMID 8089153, 8450671, 10766785, 11133996].
Each of GUCY1A2, GUCY1B1 catalyses a step that precedes the step catalysed by PDE10A [PMID 1352257, 1356371, 7601467, 7761400, 7777544, 7954658 and 31 more].
GUK1 catalyses a step that precedes the step catalysed by APRT, HPRT1; GMPR [PMID 8188226, 12009299]; NME6 [PMID 8663313]; NT5C2 [PMID 8450671, 10899995].
HPRT1 catalyses a step that precedes the step catalysed by ADSS1 [PMID 6093778, 9132023, 15786719]; ADSS2 [PMID 1592113, 2004783, 3008106, 6093778, 6853490, 9132023]; AMPD1, APRT, GDA, GMPS, PNP, PPAT, PRPS1L1; ATIC [PMID 3008106, 6853490, 9378707, 11948179, 14966129]; GMPR [PMID 3008106, 6093778, 6853490, 8188226, 9132023, 12009299]; GUK1 [PMID 3008106, 6853490, 8663313, 9132023]; IMPDH1 [PMID 942489, 2902093, 3008106, 5767308, 6093778, 6853490 and 3 more]; NT5C2 [PMID 3008106, 6093778, 6853490, 8450671, 9132023, 10766785 and 1 more].
IMPDH1 catalyses a step that precedes the step catalysed by GMPS [PMID 942489, 2902093, 7706277, 7763314, 7903306, 8089153 and 2 more]; HPRT1; NT5C2 [PMID 2848805, 2902093, 7763314, 15699053, 16464785].
ITPA catalyses a step that precedes the step catalysed by ADSS1, ADSS2 [PMID 1592113, 11278832, 15786719, 20081199]; AMPD1, APRT, GMPR, GUK1, HPRT1; ATIC [PMID 9378707, 11278832, 11948179, 14966129]; IMPDH1 [PMID 7903306, 11278832, 16464785, 20081199]; NT5C2 [PMID 1383219, 2159925, 2549385, 2848805, 11133996, 11278832 and 8 more].
NME6 catalyses a step that precedes the step catalysed by ADCY2, AK1, GNAS, GUK1, PRPS1L1; ENTPD8 [PMID 31912, 237878, 1968061, 3511062, 4380255, 8981046 and 3 more]; GUCY1A2, GUCY1B1 [PMID 1352257, 7601467, 7761400, 7777544, 7954658, 8838319 and 8 more]; ITPA [PMID 7050910, 10727395, 11278832].
NT5C2 catalyses a step that precedes the step catalysed by ADA [PMID 280136, 2159925, 6947796, 8450671, 11133996, 12381379 and 2 more]; AK1, GUK1; PNP [PMID 114517, 2159925, 2737800, 2848805, 6087295, 8450671 and 8 more].
NUDT2 catalyses a step that precedes the step catalysed by APRT, GMPR, HPRT1; GUK1 [PMID 8663313]; NT5C2 [PMID 7767787, 9479504, 10766785, 11133996].
NUDT5 catalyses a step that precedes the step catalysed by ADSL, APRT; AK1 [PMID 10567213, 10722730, 12717453]; AMPD1 [PMID 1400401, 1429593, 2345176, 9857047, 10567213, 10722730 and 5 more]; PRPS1L1 [PMID 4328836, 17052728, 18462755, 21389046, 25692488, 27257257].
PAICS catalyses a step that precedes the step catalysed by ADSL [PMID 1302001, 2004782, 2183217, 2253271, 8366112, 10958654 and 3 more]; ADSS1; ADSS2 [PMID 1592113].
PDE10A catalyses a step that precedes the step catalysed by APRT, HPRT1; GMPR [PMID 218932, 8188226, 8557689, 8786098, 8884271, 9210593 and 16 more]; GUK1 [PMID 8663313, 8786098, 8884271, 9210593, 9419816, 9624146 and 11 more]; NT5C2 [PMID 8450671, 8786098, 8884271, 9210593, 9419816, 9624146 and 21 more].
PDE4D catalyses a step that precedes the step catalysed by ADSL, APRT, PRPS1L1; AK1 [PMID 8884271, 9210593, 9419816, 10725373, 10872825, 10906126 and 13 more]; AMPD1 [PMID 1400401, 1429593, 2345176, 8562305, 8884271, 9102399 and 26 more].
PFAS catalyses a step that precedes the step catalysed by PPAT.
PNP catalyses a step that precedes the step catalysed by ADA [PMID 6087295, 9305963, 12381379, 15016824]; APRT [PMID 6087295, 9305963, 14674717, 15196008]; GDA [PMID 114517, 2104852, 2372926, 3029074, 3966794, 6087295 and 5 more]; HPRT1 [PMID 114517, 3008106, 6087295, 6093778, 6853490, 9132023 and 3 more]; NT5C2.
PPAT catalyses a step that precedes the step catalysed by APRT, GMPS, HPRT1, PFAS, PRPS1L1; GART [PMID 762062, 2147474, 2183217, 4348202, 4726295, 8106516 and 3 more].
PRPS1L1 catalyses a step that precedes the step catalysed by ADCY2, ADSL, AK1, GNAS; AMPD1 [PMID 1429593, 4328836, 9857047]; APRT [PMID 457664, 865583, 1746557, 3343350, 4328836, 7056730 and 3 more]; HPRT1 [PMID 1282899, 2738157, 4328836, 5767308, 6093778, 6300847 and 3 more]; PPAT [PMID 762062, 4328836, 4348202, 4726295, 8106516, 8380692 and 1 more].
5'-Phosphoribosyl-N-formylglycinamide is consumed under control of PFAS.
water is consumed under control of ATAD1, ENTPD8; ENTPD5 [PMID 8955160, 9676430]; ITPA [PMID 10727395].
ATP is consumed under control of ADCY2 [PMID 7814360, 12834807, 14734786]; ATAD1, GNAS, NME6, PRPS1L1.
Each of glycine, N(1)-(5-phospho-D-ribosyl)glycinamide, 2-formamido-N(1)-(5-phospho-D-ribosyl)acetamidine is consumed under control of GART.
10-formyltetrahydrofolic acid is consumed under control of ATIC, GART.
5'-xanthylic acid is consumed under control of GMPS, HPRT1, NT5C2.
P(1),P(4)-bis(5'-guanosyl) tetraphosphate is consumed under control of NUDT2 [PMID 7487923, 15596429].
N(6)-(1,2-dicarboxyethyl)-AMP is consumed under control of ADSL, ADSS1, ADSS2.
GTP is consumed under control of ENTPD8, GUCY1A2, ITPA, NME6; GUCY1B1 [PMID 22171090].
L-glutamic acid is consumed under control of PPAT.
adenosine 5'-monophosphate is consumed under control of ADSL, AK1, APRT, ENTPD5, PRPS1L1; AMPD1 [PMID 1400401, 2345176].
ITP is consumed under control of ENTPD8, ITPA, NME6.
ammonia is consumed under control of ADA, AMPD1, GMPR, GMPS.
dADP is consumed under control of AK1, ENTPD5, NME6, RRM1, RRM2.
2'-deoxyguanosine 5'-monophosphate is consumed under control of DGUOK, GUK1, NT5C2.
guanine is consumed under control of APRT; GDA [PMID 2372926, 3966794, 10075721, 19470646]; HPRT1 [PMID 1282899, 2738157, 3008106, 6300847, 6853490, 9132023 and 2 more]; PNP [PMID 6087295, 9305963].
dATP is consumed under control of NME6.
Each of alpha-D-ribose 1-phosphate, 2-deoxy-D-ribofuranose 1-phosphate is consumed under control of PNP.
adenosine is consumed under control of ADA [PMID 2166947, 2783588, 3182793, 6947796, 12381379, 15016824 and 2 more]; PNP [PMID 6087295, 9305963].
adenine is consumed under control of APRT [PMID 457664, 865583, 1746557, 3343350, 7056730, 7915931 and 4 more]; PNP [PMID 6087295, 9305963].
guanosine is consumed under control of PNP [PMID 114517, 1384322, 2104852, 3029074, 6087295, 6771276 and 1 more].
ADP is consumed under control of ENTPD5 [PMID 8955160, 9676430]; GUK1, NME6.
ADP-D-ribose is consumed under control of NUDT5.
L-aspartic acid is consumed under control of ADSS1, ADSS2, PAICS.
5-O-phosphono-alpha-D-ribofuranosyl diphosphate is consumed under control of APRT, HPRT1, PPAT, PRPS1L1.
2'-deoxyguanosine is consumed under control of DGUOK [PMID 2845866, 6295492, 8692979, 11427893]; NT5C2; PNP [PMID 1384322, 2104852, 3029074, 6087295, 6771276, 9305963 and 1 more].
IMP is consumed under control of ADSS1, ADSS2, AMPD1, ATIC, GMPR, HPRT1, IMPDH1, NT5C2.
2'-deoxyadenosine is consumed under control of ADA [PMID 2166947, 2783588, 3182793, 6947796, 12381379, 15016824]; NT5C2; PNP [PMID 6087295, 9305963].
guanosine 5'-monophosphate is consumed under control of APRT, GMPR, GUK1, HPRT1, NT5C2.
hypoxanthine is consumed under control of HPRT1 [PMID 1282899, 2738157, 3008106, 6093778, 6300847, 6853490 and 3 more]; PNP [PMID 6087295, 9305963, 14706628]; XDH [PMID 2610112, 7929072, 8670112, 17301077, 18538891, 18538892 and 1 more].
3',5'-cyclic AMP is consumed under control of PDE4D.
GDP is consumed under control of ENTPD5, GUK1, NME6.
inosine is consumed under control of PNP [PMID 114517, 1384322, 2104852, 3029074, 6087295, 6771276 and 2 more].
9H-xanthine is consumed under control of HPRT1; PNP [PMID 6087295, 9305963]; XDH [PMID 6094556, 8670112, 12637268, 17301077, 23203137].
2'-deoxyadenosine 5'-monophosphate is consumed under control of AK1, NT5C2.
IDP is consumed under control of ENTPD8, NME6.
fumaric acid is consumed under control of ADSL.
L-glutamine is consumed under control of PFAS; PPAT [PMID 8106516, 8380692, 9108165].
xanthosine is consumed under control of PNP [PMID 6087295, 9305963, 12180982].
SAICAR is consumed under control of ADSL, PAICS.
phosphate(3-) is consumed under control of ENTPD5.
Each of 5-formamido-1-(5-phospho-D-ribosyl)imidazole-4-carboxamide, 5,6,7,8-tetrahydrofolic acid is consumed under control of ATIC.
AICA ribonucleotide is consumed under control of ADSL, APRT, ATIC.
5-aminoimidazole-4-carboxamide is consumed under control of APRT.
2',3'-cyclic GMP is consumed under control of PDE10A.
Each of 5-amino-1-(5-phospho-D-ribosyl)imidazole-4-carboxylic acid, 5-amino-1-(5-phospho-D-ribosyl)imidazole is consumed under control of PAICS.
dGDP is consumed under control of GUK1, NME6, RRM1, RRM2.
2'-deoxyinosine is consumed under control of ADA; PNP [PMID 1384322, 2104852, 3029074, 6087295, 6771276, 9305963 and 2 more].
5-phospho-beta-D-ribosylamine is consumed under control of GART, PPAT.
D-ribofuranose 5-phosphate is consumed under control of PRPS1L1.
5'-Phosphoribosyl-N-formylglycinamide is used to produce 2-formamido-N(1)-(5-phospho-D-ribosyl)acetamidine, L-glutamic acid.
water is used to produce adenosine 5'-monophosphate [PMID 8955160, 9676430]; ADP, GDP, guanosine 5'-monophosphate, phosphate(3-), phosphoric acid.
ATP is used to produce 5-O-phosphono-alpha-D-ribofuranosyl diphosphate, ADP, GTP, adenosine 5'-monophosphate, diphosphate(4-), phosphoric acid; 3',5'-cyclic AMP [PMID 6285339, 7814360, 12724328, 12834807, 14734786, 15521361].
glycine is used to produce N(1)-(5-phospho-D-ribosyl)glycinamide.
10-formyltetrahydrofolic acid is used to produce 5'-Phosphoribosyl-N-formylglycinamide, 5,6,7,8-tetrahydrofolic acid, 5-formamido-1-(5-phospho-D-ribosyl)imidazole-4-carboxamide.
5'-xanthylic acid is used to produce 5-O-phosphono-alpha-D-ribofuranosyl diphosphate, 9H-xanthine, adenosine 5'-monophosphate, guanosine 5'-monophosphate, xanthosine.
Each of P(1),P(4)-bis(5'-guanosyl) tetraphosphate, 2',3'-cyclic GMP is used to produce guanosine 5'-monophosphate.
N(6)-(1,2-dicarboxyethyl)-AMP is used to produce IMP, L-aspartic acid, adenosine 5'-monophosphate, fumaric acid.
GTP is used to produce 2',3'-cyclic GMP, ATP, guanosine 5'-monophosphate, phosphate(3-); GDP [PMID 8774883, 11604548, 15780592, 17097148, 17604717, 18466115 and 2 more].
L-glutamic acid is used to produce 5-O-phosphono-alpha-D-ribofuranosyl diphosphate, L-glutamine.
adenosine 5'-monophosphate is used to produce 5-O-phosphono-alpha-D-ribofuranosyl diphosphate, ATP, D-ribofuranose 5-phosphate, IMP, N(6)-(1,2-dicarboxyethyl)-AMP, ammonia, water; adenine [PMID 692402, 6778226]; ADP [PMID 195572, 8843353, 9434148, 11485571].
ITP is used to produce ATP, IDP, IMP.
ammonia is used to produce 2'-deoxyadenosine, adenosine 5'-monophosphate, guanosine 5'-monophosphate.
dADP is used to produce 2'-deoxyadenosine 5'-monophosphate, ATP, dATP.
2'-deoxyguanosine 5'-monophosphate is used to produce 2'-deoxyguanosine, ATP, dGDP.
guanine is used to produce ammonia, guanosine 5'-monophosphate; 2'-deoxyguanosine, guanosine [PMID 2104852, 3029074, 6087295, 6771276, 9305963]; 9H-xanthine [PMID 10075721, 19470646].
dATP is used to produce ATP, dADP.
alpha-D-ribose 1-phosphate is used to produce adenosine, guanosine, inosine, xanthosine.
adenosine is used to produce ammonia [PMID 15926889, 20147294]; alpha-D-ribose 1-phosphate; adenine [PMID 6087295, 9305963]; inosine [PMID 3182793, 12381379, 15016824, 15926889, 20147294].
adenine is used to produce adenosine 5'-monophosphate [PMID 692402, 6778226, 14674717, 15196008]; 2'-deoxyadenosine, adenosine [PMID 6087295, 9305963].
guanosine is used to produce guanine [PMID 2104852, 3029074, 6087295, 6771276, 9305963]; alpha-D-ribose 1-phosphate.
ADP is used to produce ATP, guanosine 5'-monophosphate; adenosine 5'-monophosphate [PMID 195572, 8843353, 8955160, 9434148, 9676430, 11278936 and 1 more].
ADP-D-ribose is used to produce D-ribofuranose 5-phosphate, adenosine 5'-monophosphate.
Each of L-aspartic acid, fumaric acid is used to produce N(6)-(1,2-dicarboxyethyl)-AMP, SAICAR.
5-O-phosphono-alpha-D-ribofuranosyl diphosphate is used to produce 5'-xanthylic acid, 5-phospho-beta-D-ribosylamine, AICA ribonucleotide, ATP, D-ribofuranose 5-phosphate, IMP, L-glutamic acid, adenosine 5'-monophosphate, guanosine 5'-monophosphate.
2'-deoxyguanosine is used to produce 2'-deoxyguanosine 5'-monophosphate, 2-deoxy-D-ribofuranose 1-phosphate; guanine [PMID 2104852, 3029074, 6087295, 6771276, 9305963].
IMP is used to produce 5'-xanthylic acid, 5-O-phosphono-alpha-D-ribofuranosyl diphosphate, 5-formamido-1-(5-phospho-D-ribosyl)imidazole-4-carboxamide, N(6)-(1,2-dicarboxyethyl)-AMP, adenosine 5'-monophosphate, guanosine 5'-monophosphate, hypoxanthine, inosine.
2'-deoxyadenosine is used to produce 2'-deoxyadenosine 5'-monophosphate, 2-deoxy-D-ribofuranose 1-phosphate, ammonia; adenine [PMID 6087295, 9305963]; 2'-deoxyinosine [PMID 3182793, 12381379, 15016824].
guanosine 5'-monophosphate is used to produce 5-O-phosphono-alpha-D-ribofuranosyl diphosphate, ADP, GDP, IMP, ammonia, guanine, guanosine.
hypoxanthine is used to produce hydrogen peroxide [PMID 1643670, 3010873, 8343533, 8670112, 11993848, 17301077 and 3 more]; IMP; 2'-deoxyinosine, inosine [PMID 2104852, 3029074, 6087295, 6771276, 9305963, 14706628]; 9H-xanthine [PMID 1643670, 2713424, 3010873, 8248161, 8343533, 8670112 and 5 more].
3',5'-cyclic AMP is used to produce adenosine 5'-monophosphate.
GDP is used to produce ADP, ATP, guanosine 5'-monophosphate; GTP [PMID 9853756, 11752597, 17084085].
inosine is used to produce alpha-D-ribose 1-phosphate; hypoxanthine [PMID 2104852, 3029074, 6087295, 6771276, 9305963, 14706628].
9H-xanthine is used to produce 5'-xanthylic acid; 7,9-dihydro-1H-purine-2,6,8(3H)-trione [PMID 1643670, 8343533, 8670112, 11246119, 12632927, 12637268 and 5 more]; xanthosine [PMID 6087295, 9305963].
2'-deoxyadenosine 5'-monophosphate is used to produce 2'-deoxyadenosine, dADP.
IDP is used to produce IMP, ITP.
L-glutamine is used to produce 2-formamido-N(1)-(5-phospho-D-ribosyl)acetamidine, 5-phospho-beta-D-ribosylamine, L-glutamic acid.
xanthosine is used to produce alpha-D-ribose 1-phosphate; 9H-xanthine [PMID 6087295, 9305963].
SAICAR is used to produce 5-amino-1-(5-phospho-D-ribosyl)imidazole-4-carboxylic acid, AICA ribonucleotide, ATP, L-aspartic acid, fumaric acid.
N(1)-(5-phospho-D-ribosyl)glycinamide is used to produce 5'-Phosphoribosyl-N-formylglycinamide, 5,6,7,8-tetrahydrofolic acid.
phosphate(3-) is used to produce dATP.
5-formamido-1-(5-phospho-D-ribosyl)imidazole-4-carboxamide is used to produce 10-formyltetrahydrofolic acid, AICA ribonucleotide, IMP.
AICA ribonucleotide is used to produce 5,6,7,8-tetrahydrofolic acid, 5-O-phosphono-alpha-D-ribofuranosyl diphosphate, 5-aminoimidazole-4-carboxamide, 5-formamido-1-(5-phospho-D-ribosyl)imidazole-4-carboxamide, SAICAR.
2-formamido-N(1)-(5-phospho-D-ribosyl)acetamidine is used to produce 5-amino-1-(5-phospho-D-ribosyl)imidazole.
5-aminoimidazole-4-carboxamide is used to produce AICA ribonucleotide.
5,6,7,8-tetrahydrofolic acid is used to produce 10-formyltetrahydrofolic acid, AICA ribonucleotide.
5-amino-1-(5-phospho-D-ribosyl)imidazole-4-carboxylic acid is used to produce 5-amino-1-(5-phospho-D-ribosyl)imidazole, SAICAR.
2-deoxy-D-ribofuranose 1-phosphate is used to produce 2'-deoxyadenosine, 2'-deoxyguanosine, 2'-deoxyinosine.
5-amino-1-(5-phospho-D-ribosyl)imidazole is used to produce 5-amino-1-(5-phospho-D-ribosyl)imidazole-4-carboxylic acid.
dGDP is used to produce 2'-deoxyguanosine 5'-monophosphate, ATP, dGTP.
2'-deoxyinosine is used to produce 2'-deoxyadenosine, 2-deoxy-D-ribofuranose 1-phosphate; hypoxanthine [PMID 2104852, 3029074, 6087295, 6771276, 9305963, 14706628].
5-phospho-beta-D-ribosylamine is used to produce 5-O-phosphono-alpha-D-ribofuranosyl diphosphate, L-glutamine, N(1)-(5-phospho-D-ribosyl)glycinamide.
D-ribofuranose 5-phosphate is used to produce 5-O-phosphono-alpha-D-ribofuranosyl diphosphate, adenosine 5'-monophosphate.
ADA controls production of 2'-deoxyadenosine, ammonia; inosine [PMID 3182793, 6947796, 12381379, 15016824, 16221767]; 2'-deoxyinosine [PMID 3182793, 6947796, 12381379, 15016824].
ADCY2 controls production of 3',5'-cyclic AMP [PMID 7814360, 12834807, 14734786]; diphosphate(4-).
ADSL controls production of AICA ribonucleotide, N(6)-(1,2-dicarboxyethyl)-AMP, SAICAR, fumaric acid; adenosine 5'-monophosphate [PMID 1302001, 2004782].
Each of ADSS1, ADSS2 controls production of IMP, L-aspartic acid, N(6)-(1,2-dicarboxyethyl)-AMP.
AK1 controls production of 2'-deoxyadenosine 5'-monophosphate, ADP, dADP.
AMPD1 controls production of IMP, adenosine 5'-monophosphate, ammonia.
APRT controls production of adenosine 5'-monophosphate [PMID 14674717, 15196008]; 5-O-phosphono-alpha-D-ribofuranosyl diphosphate, 5-aminoimidazole-4-carboxamide, AICA ribonucleotide, adenine, guanine, guanosine 5'-monophosphate.
ATAD1 controls production of ADP, phosphoric acid.
ATIC controls production of 10-formyltetrahydrofolic acid, 5,6,7,8-tetrahydrofolic acid, 5-formamido-1-(5-phospho-D-ribosyl)imidazole-4-carboxamide, AICA ribonucleotide, IMP.
DGUOK controls production of 2'-deoxyguanosine, 2'-deoxyguanosine 5'-monophosphate.
ENTPD5 controls production of ADP, dATP, guanosine 5'-monophosphate, water; adenosine 5'-monophosphate [PMID 8955160, 9676430].
ENTPD8 controls production of GDP, IDP, IMP, phosphate(3-).
GART controls production of 5'-Phosphoribosyl-N-formylglycinamide, 5,6,7,8-tetrahydrofolic acid, 5-amino-1-(5-phospho-D-ribosyl)imidazole, N(1)-(5-phospho-D-ribosyl)glycinamide.
GDA controls production of ammonia; 9H-xanthine [PMID 2372926, 3966794, 10075721, 19470646].
GMPR controls production of IMP, ammonia, guanosine 5'-monophosphate.
GMPS controls production of adenosine 5'-monophosphate [PMID 4073493]; guanosine 5'-monophosphate.
GNAS controls production of 3',5'-cyclic AMP [PMID 11895442, 12724320, 15598656]; diphosphate(4-).
Each of GUCY1A2, GUCY1B1 controls production of 2',3'-cyclic GMP.
GUK1 controls production of 2'-deoxyguanosine 5'-monophosphate, ADP, GDP, dGDP, guanosine 5'-monophosphate.
HPRT1 controls production of 5'-xanthylic acid, 5-O-phosphono-alpha-D-ribofuranosyl diphosphate, 9H-xanthine, IMP, guanine, guanosine 5'-monophosphate, hypoxanthine.
IMPDH1 controls production of 5'-xanthylic acid.
ITPA controls production of IMP, guanosine 5'-monophosphate.
NME6 controls production of ADP, ATP, GDP, GTP, IDP, ITP, dADP, dATP, dGTP.
NT5C2 controls production of 2'-deoxyadenosine 5'-monophosphate, 2'-deoxyguanosine 5'-monophosphate; guanosine [PMID 2157703, 2848805, 8450671, 10681516, 10766785, 11083867 and 2 more]; 2'-deoxyguanosine [PMID 2157703, 2848805, 10681516, 10766785, 10899995, 11083867 and 2 more]; 2'-deoxyadenosine [PMID 8450671]; inosine [PMID 1383219, 2157703, 2159925, 2549385, 2848805, 10681516 and 7 more]; xanthosine [PMID 2848805, 15699053].
Each of NUDT2, PDE10A controls production of guanosine 5'-monophosphate.
NUDT5 controls production of adenosine 5'-monophosphate [PMID 10567213, 10722730, 12717453]; D-ribofuranose 5-phosphate.
PAICS controls production of 5-amino-1-(5-phospho-D-ribosyl)imidazole, 5-amino-1-(5-phospho-D-ribosyl)imidazole-4-carboxylic acid, L-aspartic acid, SAICAR.
PDE4D controls production of adenosine 5'-monophosphate [PMID 8884271, 9210593, 9419816, 10725373, 10872825, 10906126 and 13 more].
PFAS controls production of 2-formamido-N(1)-(5-phospho-D-ribosyl)acetamidine, L-glutamic acid.
PNP controls production of guanine [PMID 114517, 2104852, 3029074, 6087295, 6771276, 9305963 and 1 more]; 2-deoxy-D-ribofuranose 1-phosphate, alpha-D-ribose 1-phosphate; 2'-deoxyadenosine, 2'-deoxyguanosine, adenine, adenosine, guanosine, xanthosine [PMID 6087295, 9305963]; hypoxanthine [PMID 114517, 2104852, 3029074, 6087295, 6771276, 9305963 and 2 more]; 2'-deoxyinosine, inosine [PMID 6087295, 9305963, 14706628]; 9H-xanthine [PMID 6087295, 9305963, 12180982].
PPAT controls production of 5-O-phosphono-alpha-D-ribofuranosyl diphosphate, 5-phospho-beta-D-ribosylamine, L-glutamic acid, L-glutamine.
PRPS1L1 controls production of 5-O-phosphono-alpha-D-ribofuranosyl diphosphate, ATP, D-ribofuranose 5-phosphate, adenosine 5'-monophosphate.
Each of RRM1, RRM2 controls production of dADP, dGDP.
XDH controls production of hydrogen peroxide [PMID 6094556, 8670112, 12637268, 17301077, 18538891, 18538892 and 1 more]; 9H-xanthine [PMID 2610112, 8670112, 17301077, 18538891, 18538892, 23203137]; 7,9-dihydro-1H-purine-2,6,8(3H)-trione [PMID 6094556, 8670112, 9091892, 12637268, 17301077, 19158351 and 2 more].
5'-Phosphoribosyl-N-formylglycinamide reacts with L-glutamine.
water reacts with ADP, ATP, GDP, GTP.
ATP reacts with D-ribofuranose 5-phosphate, GDP.
glycine reacts with 5-phospho-beta-D-ribosylamine.
10-formyltetrahydrofolic acid reacts with AICA ribonucleotide, N(1)-(5-phospho-D-ribosyl)glycinamide.
5'-xanthylic acid reacts with ammonia, diphosphate(4-).
Each of N(6)-(1,2-dicarboxyethyl)-AMP, adenosine, guanosine, 2'-deoxyguanosine, inosine, xanthosine reacts with phosphate(3-).
Each of GTP, ITP, 2'-deoxyguanosine 5'-monophosphate, dATP reacts with ADP.
L-glutamic acid reacts with 5-phospho-beta-D-ribosylamine, diphosphate(4-).
adenosine 5'-monophosphate reacts with 5-O-phosphono-alpha-D-ribofuranosyl diphosphate, diphosphate(4-), fumaric acid, phosphoric acid.
ammonia reacts with 2'-deoxyinosine, IMP.
dADP reacts with ADP, phosphate(3-).
guanine reacts with 2-deoxy-D-ribofuranose 1-phosphate, 5-O-phosphono-alpha-D-ribofuranosyl diphosphate, alpha-D-ribose 1-phosphate.
alpha-D-ribose 1-phosphate reacts with 9H-xanthine, adenine, hypoxanthine.
carbon dioxide reacts with 5-amino-1-(5-phospho-D-ribosyl)imidazole.
adenine reacts with 2-deoxy-D-ribofuranose 1-phosphate, 5-O-phosphono-alpha-D-ribofuranosyl diphosphate.
ADP reacts with GDP, SAICAR, dGDP.
L-aspartic acid reacts with 5-amino-1-(5-phospho-D-ribosyl)imidazole-4-carboxylic acid, IMP.
5-O-phosphono-alpha-D-ribofuranosyl diphosphate reacts with 5-aminoimidazole-4-carboxamide, 9H-xanthine, L-glutamine, hypoxanthine.
Each of IMP, guanosine 5'-monophosphate reacts with diphosphate(4-).
2'-deoxyadenosine reacts with phosphate(3-), phosphoric acid.
hypoxanthine reacts with 2-deoxy-D-ribofuranose 1-phosphate.
fumaric acid reacts with AICA ribonucleotide.
SAICAR reacts with phosphoric acid.
diphosphate(4-) reacts with 5-phospho-beta-D-ribosylamine, AICA ribonucleotide.
phosphate(3-) reacts with 2'-deoxyinosine.
5-formamido-1-(5-phospho-D-ribosyl)imidazole-4-carboxamide reacts with 5,6,7,8-tetrahydrofolic acid.
Found in complexes with one another: GUCY1A2, GUCY1B1 [PMID 1683630, 2466984, 14681455, 23505436].
Found in complexes with one another: RRM1, RRM2 [PMID 14681455, 18997010, 24600515].

Genes (42): ADA, ADCY2, ADSL, ADSS1, ADSS2, AK1, AMPD1, APRT, ATAD1, ATIC, DGUOK, ENTPD5, ENTPD8, GART, GDA, GMPR, GMPS, GNAS, GUCY1A2, GUCY1B1, GUK1, HPRT1, IMPDH1, ITPA, NME6, NT5C2, NUDT2, NUDT5, PAICS, PDE10A, PDE4D, PFAS, PNP, PPAT, PRKAR1A, PRKAR1B, PRKAR2A, PRKAR2B, PRPS1L1, RRM1, RRM2, XDH
Small molecules (61): 10-formyltetrahydrofolic acid; 2',3'-cyclic GMP; 2'-deoxyadenosine; 2'-deoxyadenosine 5'-monophosphate; 2'-deoxyguanosine; 2'-deoxyguanosine 5'-monophosphate; 2'-deoxyinosine; 2-deoxy-D-ribofuranose 1-phosphate; 2-formamido-N(1)-(5-phospho-D-ribosyl)acetamidine; 3',5'-cyclic AMP; 5'-Phosphoribosyl-N-formylglycinamide; 5'-xanthylic acid; 5,6,7,8-tetrahydrofolic acid; 5-O-phosphono-alpha-D-ribofuranosyl diphosphate; 5-amino-1-(5-phospho-D-ribosyl)imidazole; 5-amino-1-(5-phospho-D-ribosyl)imidazole-4-carboxylic acid; 5-aminoimidazole-4-carboxamide; 5-formamido-1-(5-phospho-D-ribosyl)imidazole-4-carboxamide; 5-phospho-beta-D-ribosylamine; 7,9-dihydro-1H-purine-2,6,8(3H)-trione; 9H-xanthine; ADP; ADP-D-ribose; AICA ribonucleotide; ATP; D-ribofuranose 5-phosphate; GDP; GTP; IDP; IMP; ITP; L-aspartic acid; L-glutamic acid; L-glutamine; N(1)-(5-phospho-D-ribosyl)glycinamide; N(6)-(1,2-dicarboxyethyl)-AMP; P(1),P(4)-bis(5'-guanosyl) tetraphosphate; SAICAR; adenine; adenosine; adenosine 5'-monophosphate; alpha-D-ribose 1-phosphate; ammonia; carbon dioxide; dADP; dATP; dGDP; dGTP; diphosphate(4-); fumaric acid; glycine; guanine; guanosine; guanosine 5'-monophosphate; hydrogen peroxide; hypoxanthine; inosine; phosphate(3-); phosphoric acid; water; xanthosine

Pathway: Adenosine Deaminase Deficiency